glycine degradation (creatine biosynthesis)

Organism: Homo sapiens
Source: HumanCyc 17.1

Steps:
1. glycine + L-arginine => L-ornithine + guanidinoacetate (EC 2.1.4.1; GLYCINE-AMIDINOTRANSFERASE-RXN)
   enzyme: glycine amidinotransferase, encoded by GATM; located in cytosol; evidence: experimental, PMID 3800397
2. guanidinoacetate + S-adenosyl-L-methionine => H+ + creatine + S-adenosyl-L-homocysteine (EC 2.1.1.2; GUANIDINOACETATE-N-METHYLTRANSFERASE-RXN)
   enzyme: guanidinoacetate N-methyltransferase, encoded by GAMT; evidence: experimental, PMID 8651275

Genes (2): GATM, GAMT

Identifier: GLYCGREAT-PWY
Synonyms: glycine degradation; glycine degradation II
Pathway class: Glycine Degradation; Amide, Amidine, Amine, and Polyamine Biosynthesis
Evidence: computational, experimental
References: PMID 10893433, 12036963, 5071177, 11555793, 3422462, 8651275, 11326334, 7378422

Summary:
General Background Glycine, biosynthesized from glycolytic intermediates via L-serine (using serine hydroxymethyltransferase, or the glycine cleavage in reverse direction), is converted to creatine by amidino group transfer from L-arginine to glycine to form guanidinoacetate, followed by methyl group transfer from S-adenosyl-L-methionine to guanidinoacetate. creatine is then phosphorylated by creatine kinase to create a pool of Nω-phosphocreatine (phosphocreatine, phosphoryl-creatine), as shown in the pathway link. The Nω-phosphocreatine pool stores energy for the replenishment of ATP during periods of high energy demand. Although this pathway does not occur naturally in lower eucaryotes Saccharomyces cerevisiae has been metabolically engineered to produce intracellular creatine using human L-arginine:glycine amidinotransferase and rat guanidinoacetate methyltransferase. Co-expression of chicken creatine kinase created a phosphagen kinase system in this organism [PMID 12036963]. In humans, the main route of creatine biosynthesis involves guanidinoacetate formation in the kidney. It is transported into the blood and methylated to creatine in the liver. It is again transported in the blood and taken up and concentrated in tissues that contain high creatine kinase activity, such as muscle and nerve tissue. Uptake occurs via a specific, Na+-dependent creatine transporter system [PMID 3422462, 18652074, 14977199]. However, both of the enzymes involved in this pathway have been detected in other tissues, and the relative contribution of other tissues to total creatine biosynthesis, as well as the significance of inter-tissue transport, remains to be defined. Reviewed in [PMID 10893433]. In vivo, creatine can undergo spontaneous, irreversible, nonenzymatic cyclization to creatinine, which is excreted in urine. In vitro however, this reaction is reversible in a pH and temperature-dependent manner. Reviewed in [PMID 10893433]. About This Pathway In this pathway, L-arginine:glycine amidinotransferase catalyzes the rate-limiting step. This enzyme is regulated by competitive inhibition of its product, L-ornithine [PMID 7378422], as well as regulation at the pre-translational level (reviewed in [PMID 10893433]). The pathway is significant not only for its importance in energy production, but also human disorders of creatine metabolism result from mutations in the genes encoding arginine:glycine amidinotransferase (AGAT) [PMID 11555793], guanidinoacetate methyltransferase (GAMT) [PMID 8651275] and the creatine transporter (SLC6A8) [PMID 11326334].
